Relations of Homo sapiens MIGA2 in Comparative Toxicogenomics Database, through Pathway Commons

MIGA2 is affected by 2-methylcholine [PMID 21179406]; FR900359 [PMID 37730182]; benzo[a]pyrene [PMID 27901495]; caffeine [PMID 35688186]; doxorubicin [PMID 29803840]; urethane [PMID 28818685].